Acrocallosal syndrome, Schinzel type
Organism: Homo sapiens
Source: DisGeNet, disease

Members (3):
- GLI3, KIF7, SUFU